EC 2.3.1.213: cyanidin 3-O-(6-O-glucosyl-2-O-xylosylgalactoside) 6'''-O-hydroxycinnamoyltransferase (BRENDA)
Reaction: 1-O-(4-hydroxycinnamoyl)-beta-D-glucose + cyanidin 3-O-(6-O-beta-D-glucosyl-2-O-beta-D-xylosyl-beta-D-galactoside) = beta-D-glucose + cyanidin 3-O-[6-O-(6-O-4-hydroxycinnamoyl-beta-D-glucosyl)-2-O-beta-D-xylosyl-beta-D-galactoside]
Class: Transferases > Acyltransferases > Transferring groups other than aminoacyl groups
Synonyms: 1-O-(4-hydroxycinnamoyl)-beta-D-glucose:cyanidin 3-O-(2''-O-xylosyl-6''-O-glucosylgalactoside) 6'''-O-(4-hydroxycinnamoyl)transferase, 1-O-hydroxycinnamoyl-beta-glucose: cyanidin 3-O-(2'-O-xylosyl-6'-O-glucosylgalactoside)6'''-O-hydroxycinnamoyltransferase, 1-O-hydroxycinnamoyl-beta-glucose: cyanidintriglycoside O-hydroxycinnamoyltransferase
MetaCyc pathways: acylated cyanidin galactoside biosynthesis

Gläßgen, W.E.; Seitz, H.U. Acylation of anthocyanins with hydroxycinnamic acids via 1-O-acylglucosides by protein preparations from cell cultures of Daucus carota L. (1992), Planta, 186, 582-585.
Organisms: Daucus carota
Protein: Afghan cultivar
Natural substrates and products: 1-O-(4-hydroxycinnamoyl)-beta-D-glucoside + cyanidin 3-O-(6-O-beta-D-glucosyl-2-O-beta-D-xylosyl-beta-D-galactoside) -> beta-D-glucose + cyanidin 3-O-[6-O-(6-O-4-hydroxycinnamoyl-beta-D-glucosyl)-2-O-beta-D-xylosyl-beta-D-galactoside]
Substrates and products: 1-O-(4-coumaroyl)-beta-D-glucoside + cyanidin 3-O-(6-O-beta-D-glucosyl-2-O-beta-D-xylosyl-beta-D-galactoside) -> beta-D-glucose + cyanidin 3-O-[6-O-(6-O-4-coumaroyl-beta-D-glucosyl)-2-O-beta-D-xylosyl-beta-D-galactoside]; 1-O-(feruloyl)-beta-D-glucoside + cyanidin 3-O-(6-O-beta-D-glucosyl-2-O-beta-D-xylosyl-beta-D-galactoside) -> beta-D-glucose + cyanidin 3-O-[6-O-(6-O-feruloyl-beta-D-glucosyl)-2-O-beta-D-xylosyl-beta-D-galactoside]; 1-O-(sinapoyl)-beta-D-glucoside + cyanidin 3-O-(6-O-beta-D-glucosyl-2-O-beta-D-xylosyl-beta-D-galactoside) -> beta-D-glucose + cyanidin 3-O-[6-O-(6-O-sinapoyl-beta-D-glucosyl)-2-O-beta-D-xylosyl-beta-D-galactoside]; mass spectrometrical product analysis
Source tissue: cell suspension culture
pH optimum: 7 (assay at)
Temperature optimum: 30 °C (assay at)
Names used: 1-O-(4-hydroxycinnamoyl)-beta-D-glucose:cyanidin 3-O-(2''-O-xylosyl-6''-O-glucosylgalactoside) 6'''-O-(4-hydroxycinnamoyl)transferase; 1-O-hydroxycinnamoyl-beta-glucose: cyanidin 3-O-(2"-O-xylosyl-6"-O-glucosylgalactoside)6'''-O-hydroxycinnamoyltransferase; 1-O-hydroxycinnamoyl-beta-glucose: cyanidintriglycoside O-hydroxycinnamoyltransferase